Candidate Homo sapiens genes, from OCR of the figure and alias matching: MDM2, BAX, LEF1, CD44, CTNNB1

Caption: Rubone and the p53 pathway. Rubone can upregulate p53 directly, leading to a decrease in stem cell qualities in cancer cells. The combination of PXL and rubone has shown to be effective in upregulating miR-34a regardless of p53 expression, through another unknown pathway.
Paper: Taxane resistance in castration-resistant prostate cancer: mechanisms and therapeutic strategies. Brandon Bumbaca, et al. Acta Pharm Sin B. 2018 Jul;8(4):518-529. PMC6089846, F3
Pathway figure: Rubone and the p53 pathway
